EFNA3: pathway-derived functional interactions
Reactome functional interaction network. Organism: Homo sapiens.

EFNA3 acts on [activation] PLCG1.
EFNA3 is functionally linked, without direction, to [same complex, shared input] EPHA1, EPHA10, EPHA2, EPHA3, EPHA4, EPHA5, EPHA6, EPHA7, EPHA8.
EFNA3 is functionally linked, without direction, to [same complex] ADAM10.
EFNA3 is functionally linked, without direction, to [shared input] EFNA1, EFNA2, EFNA4, EFNA5, EFNB1, EFNB2, EFNB3, EPHB1, EPHB2, EPHB3, EPHB4, EPHB6.